Defective HEXB causes GM2-gangliosidosis 2

Organism: Homo sapiens
Source: Reactome R-HSA-3656248

Beta-hexosaminidase (HEX) cleaves the terminal N-acetyl galactosamine (GalNAc) from glycosaminoglycans (GAGs) and any other molecules containing a terminal GalNAc. There are two forms of HEX; HEXA and B. The A form is a trimer of the subunits alpha, beta A and beta B. The B form is a tetramer of 2 beta A and 2 beta B subunits (O'Dowd et al. 1988). Defects in the two subunits cause lysosomal storage diseases marked by the accumulation of GM2 gangliosides in neuronal cells.
Defects in the beta subunits are the cause of GM2-gangliosidosis type 2 (GM2G2; MIM:268800), also known as Sandhoff disease (Sandhoff et al. 1968, Banerjee et al. 1991). Sandhoff disease is an autosomal recessive lysosomal storage disease clinically indistinguishable from GM2-gangliosidosis type 1, presenting early blindness with cherry-red spots on the macula, progressive motor and mental deterioration and macrocephaly. Death usually occurs by the age of 3 years.
Evidence (PubMed): 1720305, 5651108

Parent pathway: Diseases associated with glycosaminoglycan metabolism

Steps:

Reaction 1: Defective HEXB does not cleave the terminal GalNAc from HA fragments
Failed reaction: it does not take place, and no products form. Normal inputs: GlcNAc-GlcA-GlcNAc + H2O
Takes place in: lysosomal lumen
Defective catalyst: HEXB mutants, lacking its normal beta-N-acetylhexosaminidase activity (EC 3.2.1.52)
There are two forms of HEX; HEXA and B. The A form is a trimer of the subunits alpha, beta A and beta B. The B form is a tetramer of 2 beta A and 2 beta B subunits. Beta-hexosaminidase B (HEXB) cleaves the terminal N-acetyl galactosamine (GalNAc) from glucosaminoglycans (GAGs) and any other molecules containing a terminal GalNAc. Defects in the beta subunits are the cause of GM2-gangliosidosis type 2 (GM2G2) (MIM:268800), also known as Sandhoff disease (Banerjee et al. 1991). HEXB mutations can result in either infantile-, juvenile-, adult- or chronic-onset forms of Sandhoff disease, with the infantile form being the most severe. A common HEXB mutation causing the infantile-onset form of Sandhoff disease is a 16kb deletion of the HEXB promoter, exons 1 to 5, and part of intron 5 and accounts for ~27% of Sandhoff alleles examined (not annotated here) (Bikker et al. 1989, Neote et al. 1990). Other, less common mutations causing the infantile form are S62L, R284*, M26Cfs*5 and I322Kfs*5 (Zhang et al. 1995, Zampieri et al. 2009, Drousiotou et al. 2000).
Where:
  HEXB mutants = any of HEXB I322Kfs*5, HEXB M26Cfs*5, HEXB R284*, HEXB S62L
  HEXB I322Kfs*5: with Replacement of residues 322 to 325 by KTLL
  HEXB M26Cfs*5: with Replacement of residues 26 to 29 by CWRC
Evidence (PubMed): 18758829, 2921040, 7633435, 1720305, 10982028, 2147027

Members (1): HEXB